Nicardipine Action Pathway (SMP0126333)

Organism: Homo sapiens
Category: Drug Action

Description
Nicardipine is a calcium channel blocker used for the short-term treatment of hypertension and chronic stable angina. It can be found under the brand name Cardene. A potent calcium channel blockader with marked vasodilator action. It has antihypertensive properties and is effective in the treatment of angina and coronary spasms without showing cardiodepressant effects. It has also been used in the treatment of asthma and enhances the action of specific antineoplastic agents. Nicardipine, a dihydropyridine calcium-channel blocker, is used alone or with an angiotensin-converting enzyme inhibitor, to treat hypertension, chronic stable angina pectoris, and Prinzmetal's variant angina. Nicardipine is similar to other peripheral vasodilators. Nicardipine inhibits the influx of extra cellular calcium across the myocardial and vascular smooth muscle cell membranes possibly by deforming the channel, inhibiting ion-control gating mechanisms, and/or interfering with the release of calcium from the sarcoplasmic reticulum. The decrease in intracellular calcium inhibits the contractile processes of the myocardial smooth muscle cells, causing dilation of the coronary and systemic arteries, increased oxygen delivery to the myocardial tissue, decreased total peripheral resistance, decreased systemic blood pressure, and decreased afterload. Possible side effects of using nicardipine may include headache, dizziness, tiredness, and flushing,

Proteins
Myosin light chain kinase, smooth muscle (MYLK, Q15746); Voltage-dependent L-type calcium channel subunit beta-1 (CACNB1, Q02641); Voltage-dependent L-type calcium channel subunit alpha-1C (CACNA1C, Q13936); Myosin light chain 3 (MYL3, P08590); Inositol 1,4,5-trisphosphate receptor type 1 (ITPR1, Q14643); Voltage-dependent calcium channel subunit alpha-2/delta-1 (CACNA2D1, P54289); Calmodulin; Kinase

Genes in the diagram
PPP1CB, CALM1

Compounds and other labels in the diagram
Activation; Calcium; Inhibition; Magnesium; Manganese; Nicardipine; Protein

References
PMID 29126136, PMID 37016936, PMID 3417683, PMID 3357795, PMID 2789520, PMID 10198165, PMID 8575746, PMID 9160829, PMID 6385987, PMID 7925473, PMID 12508121, PMID 2843813